Pathway figure: Targeting hepatocyte carbohydrate transport to mimic fasting and calorie restriction
Paper: Targeting hepatocyte carbohydrate transport to mimic fasting and calorie restriction. Jacqueline Kading, et al. FEBS J. ;288(12):3784-3798. PMC8662989, F1
Automatic matches of the figure's words to Homo sapiens gene names (unchecked): GCK, MPC1, MPC2, KHK, ALDOB
Automatic matches of the figure's words to Mus musculus gene names (unchecked): Gck, Mpc1, Mpc2, Khk, Tag, Aldob

Caption: Post-prandial glucose and fructose fates inside the hepatocyte. In the fed state, glucose and fructose are transported into the hepatocyte via the glucose transporter, and then catabolized to glucose-6-phosphate or fructose-1-phosphate, by glucokinase and ketohexokinase respectively. Left, Glucose-6-phosphate is catabolized via glycolysis to pyruvate. Glucose-6-phosphate also induces de novo lipogenic gene transcription by activating the transcription factor, Carbohydrate response element binding protein. Glucokinase regulatory protein regulates glucose catabolism overall by suppressing glucokinase activity. Right, The ketohexokinase reaction generates fructose-1-phosphate, from which aldolase B initiates fructolytic conversion toward pyruvate, triacylglycerol, and ultimately VLDL synthesis. Pyruvate from glycolysis and fructolysis is catabolized to lactate, or it is transported via the mitochondrial pyruvate carrier to undergo oxidative metabolism in the mitochondrion. ATP production inhibits a key fasting regulator kinase, AMP-activated protein kinase. The ketohexokinase reaction also generates ADP, which is further catabolized to AMP. This provides substrate, which is shunted toward uric acid production via AMP deaminase. Dark grey enzymes are selective to the glucose-metabolic pathway. Light blue-colored enzymes represent fructose-selective catabolic pathways. Dark blue-colored enzymatic pathways represent common points of intervention in carbohydrate metabolism. Abbreviations: AldoB, aldolase B; AMPK, AMP-activated protein kinase; ChREBP, carbohydrate response element binding protein; CR, caloric restriction; FOXO, forkhead box transcriptiion factor O; G6P, glucose-6-phosphate; F1P, fructose-1-phosphate; GCK, glucokinase; GCKRP, glucokinase regulatory protein; GLUT, glucose transporter; KHK, ketohexokinase; MPC, mitochondrial pyruvate carrier; PPAR, peroxisome proliferator antigen receptor; TAG, triacylglycerol; TCA cycle, tricarboxylic acid cycle; VLDL, very low density lipoprotein.
